Norfluorocurarine
KEGG compound C22923
Also called: (19E)-Cura-2(16),19-dien-17-al

Properties:
* Formula: C19H20N2O
* Exact mass: 292.1576
* Mol weight: 292.37

Reactions:
* 17-Dehydropreakuammicine + H2O <=> Norfluorocurarine + Methanol + CO2 (R13330, EC 3.1.1.123)
* Norfluorocurarine + [Reduced NADPH---hemoprotein reductase] + Oxygen <=> 18-Hydroxynorfluorocurarine + [Oxidized NADPH---hemoprotein reductase] + H2O (R13332, EC 1.14.14.188)

Pathways:
* Indole alkaloid biosynthesis (map00901)
* Metabolic pathways (map01100)
* Biosynthesis of secondary metabolites (map01110)

Modules:
* Strychnine biosynthesis, geissoschizine => strychnine (M00980)

Cross-references:
* CAS: 6880-54-2
* PubChem: 497620274
